C1b-C2b:*-*:C1a+C5a-C1a+C2y; C5a-C2y:O5a+*-*+N1y:C1b+C1d-C2b+C1z; N1c-N1y:C1a+*-*+C2y:C1a+C1c-C1a+C1y
KEGG reaction class RC02234 (atom-type changes at the reaction centre, the different atoms and the matched atoms)

[Substrate-product pairs]
  Methadone / 2-Ethylidene-1,5-dimethyl-3,3-diphenylpyrrolidine

[Reactions]
  Methadone <=> 2-Ethylidene-1,5-dimethyl-3,3-diphenylpyrrolidine (R08339)
